Structural Investigation of Betulinic Acid Plasma Metabolites by Tandem Mass Spectrometry
Structural Investigation of Betulinic Acid Plasma Metabolites by Tandem Mass Spectrometry. Roxana Ghiulai, et al. Molecules. 2022 Nov;27(21):7359. PMC9656950, F11

Proposed metabolic pathway for betulinic acid (BA) (3β, hydroxy-lup-20(29)-en-28-oic acid) in SKH1 female mice.
